Acetylcysteine (part 20 of 23)
Homo sapiens, Comparative Toxicogenomics Database, MeSH D000111

- Acetylcysteine inhibits the reaction [ceric oxide results in increased positive regulation of reactive oxygen species biosynthetic process], in Lung, Cell Line, Tumor (PMID 24987704)
- Acetylcysteine inhibits the reaction [Chlorpyrifos results in increased positive regulation of reactive oxygen species biosynthetic process], in Lymphocytes, Cell Line, Tumor (PMID 26257840)
- Acetylcysteine inhibits the reaction [Chromones analog results in increased positive regulation of reactive oxygen species biosynthetic process], in Hep G2 Cells (PMID 22583868)
- Acetylcysteine inhibits the reaction [cobaltous chloride results in increased positive regulation of reactive oxygen species biosynthetic process], in MCF-7 Cells (PMID 21036805)
- Acetylcysteine inhibits the reaction [cobaltous chloride results in increased positive regulation of reactive oxygen species biosynthetic process], in Keratinocytes, Cell Line (PMID 29966676)
- Acetylcysteine inhibits the reaction [cordycepin results in increased positive regulation of reactive oxygen species biosynthetic process], in Neuroglia, Cell Line, Tumor (PMID 28987792)
- Acetylcysteine inhibits the reaction [cordycepin results in increased positive regulation of reactive oxygen species biosynthetic process], in Neurons, Cell Line, Tumor (PMID 28987792)
- Acetylcysteine inhibits the reaction [cyfluthrin results in increased positive regulation of reactive oxygen species biosynthetic process], in Neural Stem Cells, Cell Line, Tumor (PMID 31330490)
- Acetylcysteine inhibits the reaction [cypermethrin results in increased positive regulation of reactive oxygen species biosynthetic process], in Placenta, Chorionic Villi, Trophoblasts, Cell Line (PMID 38582279)
- Acetylcysteine inhibits the reaction [Dichloroacetic Acid results in increased positive regulation of reactive oxygen species biosynthetic process], in Mammary Glands, Human, Cell Line, Tumor (PMID 25482950)
- Acetylcysteine inhibits the reaction [Dichlorodiphenyl Dichloroethylene results in increased positive regulation of reactive oxygen species biosynthetic process], in Hep G2 Cells (PMID 25263748)
- Acetylcysteine inhibits the reaction [[Dieldrin results in increased positive regulation of reactive oxygen species biosynthetic process] which results in increased abundance of Reactive Oxygen Species], in Neurons, Cell Line, Tumor (PMID 34051100)
- Acetylcysteine inhibits the reaction [Dimethylformamide results in increased positive regulation of reactive oxygen species biosynthetic process], in Liver, Cell Line (PMID 31875996)
- Acetylcysteine inhibits the reaction [Doxorubicin results in increased positive regulation of reactive oxygen species biosynthetic process], in Human Umbilical Vein Endothelial Cells (PMID 31066085)
- Acetylcysteine inhibits the reaction [[eprenetapopt co-treated with phenanthridone] results in increased positive regulation of reactive oxygen species biosynthetic process], in Mouth, Cell Line, Tumor (PMID 29416738)
- Acetylcysteine inhibits the reaction [flutriafol results in increased positive regulation of reactive oxygen species biosynthetic process], in Hep G2 Cells (PMID 34200939)
- Acetylcysteine inhibits the reaction [Folic Acid results in increased positive regulation of reactive oxygen species biosynthetic process], in Cell Line, Tumor (PMID 36354958)
- Acetylcysteine inhibits the reaction [Geraniin results in increased positive regulation of reactive oxygen species biosynthetic process], in MCF-7 Cells (PMID 27097871)
- Acetylcysteine inhibits the reaction [[gingerenone A results in increased positive regulation of reactive oxygen species biosynthetic process] which results in increased abundance of Reactive Oxygen Species], in Breast, MCF-7 Cells (PMID 35326237)
- Acetylcysteine inhibits the reaction [glabridin results in increased positive regulation of reactive oxygen species biosynthetic process], in Prostate, Cell Line, Tumor, Cytoplasm (PMID 36029289)
- Acetylcysteine inhibits the reaction [glabridin results in increased positive regulation of reactive oxygen species biosynthetic process], in Prostate, Cell Line, Tumor, Mitochondria (PMID 36029289)
- Acetylcysteine inhibits the reaction [Glucose promotes the reaction [4-Nitroquinoline-1-oxide results in increased positive regulation of reactive oxygen species biosynthetic process]], in Liver, Hepatocytes, Cell Line, Tumor (PMID 32942007)
- Acetylcysteine inhibits the reaction [Hemin results in increased positive regulation of reactive oxygen species biosynthetic process], in Intestine, Large, Cell Line, Tumor (PMID 31054940)
- Acetylcysteine inhibits the reaction [hesperetin results in increased positive regulation of reactive oxygen species biosynthetic process], in MCF-7 Cells, MDA-MB-231 Cells (PMID 37487865)
- Acetylcysteine inhibits the reaction [[HRAS protein mutant form results in increased susceptibility to sodium arsenite] which affects positive regulation of reactive oxygen species biosynthetic process], in Urinary Bladder, Epithelium, Cells, Cultured (PMID 25199681)
- Acetylcysteine inhibits the reaction [Hydrogen Peroxide results in increased positive regulation of reactive oxygen species biosynthetic process], in Lung, Cell Line, Tumor (PMID 28321046)
- Acetylcysteine inhibits the reaction [Hydrogen Peroxide results in increased positive regulation of reactive oxygen species biosynthetic process], in Prostate, Cell Line, Tumor (PMID 24157872)
- Acetylcysteine inhibits the reaction [Hydrogen Peroxide results in increased positive regulation of reactive oxygen species biosynthetic process], in Granulocyte Precursor Cells, Cell Line, Tumor (PMID 24157872)
- Acetylcysteine inhibits the reaction [hydroquinone results in increased positive regulation of reactive oxygen species biosynthetic process], in Keratinocytes, Cells, Cultured (PMID 28836394)
- Acetylcysteine inhibits the reaction [hydroquinone results in increased positive regulation of reactive oxygen species biosynthetic process], in U937 Cells (PMID 35302183)
- Acetylcysteine inhibits the reaction [isoalantolactone results in increased positive regulation of reactive oxygen species biosynthetic process], in Esophagus, Epithelial Cells, Cell Line, Tumor (PMID 29800641)
- Acetylcysteine inhibits the reaction [lead chloride results in increased positive regulation of reactive oxygen species biosynthetic process], in MCF-7 Cells (PMID 25410796)
- Acetylcysteine inhibits the reaction [mancozeb results in increased positive regulation of reactive oxygen species biosynthetic process], in Lymphocytes, Cells, Cultured (PMID 27235710)
- Acetylcysteine inhibits the reaction [[ME-344 results in increased positive regulation of reactive oxygen species biosynthetic process] which results in increased abundance of Reactive Oxygen Species], in Cell Line, Tumor, Mitochondria (PMID 27391350)
- Acetylcysteine inhibits the reaction [Metformin results in increased positive regulation of reactive oxygen species biosynthetic process], in Hep G2 Cells (PMID 33838154)
- Acetylcysteine inhibits the reaction [Methotrexate results in increased positive regulation of reactive oxygen species biosynthetic process], in Bone and Bones, Cell Line, Tumor (PMID 24967384)
- Acetylcysteine inhibits the reaction [Methylmercury Compounds results in increased positive regulation of reactive oxygen species biosynthetic process], in Cell Line, Tumor, Brain (PMID 35396826)
- Acetylcysteine inhibits the reaction [[mono-(2-ethylhexyl)phthalate co-treated with Carbonyl Cyanide m-Chlorophenyl Hydrazone] results in increased positive regulation of reactive oxygen species biosynthetic process], in Bone Marrow, Epithelial Cells, Cell Line, Tumor, HeLa Cells (PMID 33161305)
- Acetylcysteine inhibits the reaction [naringenin results in increased positive regulation of reactive oxygen species biosynthetic process], in Pancreas, Cell Line, Tumor (PMID 27838343)
- Acetylcysteine inhibits the reaction [necrostatin-1 results in increased positive regulation of reactive oxygen species biosynthetic process], in Pulmonary Artery, Endothelial Cells, Cell Line (PMID 37422542)
- Acetylcysteine inhibits the reaction [nickel chloride results in increased positive regulation of reactive oxygen species biosynthetic process], in Lung, Epithelial Cells, Cell Line, Tumor (PMID 26026961)
- Acetylcysteine inhibits the reaction [ochratoxin A results in increased positive regulation of reactive oxygen species biosynthetic process], in Brain, Astrocytes, Cell Line (PMID 38812125)
- Acetylcysteine inhibits the reaction [[Panobinostat co-treated with Zoledronic Acid] results in increased positive regulation of reactive oxygen species biosynthetic process], in Prostate, Cell Line, Tumor (PMID 24157872)
- Acetylcysteine inhibits the reaction [[Panobinostat co-treated with Zoledronic Acid] results in increased positive regulation of reactive oxygen species biosynthetic process], in Granulocyte Precursor Cells, Cell Line, Tumor (PMID 24157872)
- Acetylcysteine inhibits the reaction [Paraquat results in increased positive regulation of reactive oxygen species biosynthetic process], in A549 Cells (PMID 31381934)
- Acetylcysteine inhibits the reaction [Paraquat results in increased positive regulation of reactive oxygen species biosynthetic process], in Lymphocytes (PMID 32527420)
- Acetylcysteine inhibits the reaction [[Parathion results in increased positive regulation of reactive oxygen species biosynthetic process] which results in increased abundance of Reactive Oxygen Species], in Cell Line, Tumor (PMID 36458919)
- Acetylcysteine inhibits the reaction [Particulate Matter results in increased positive regulation of reactive oxygen species biosynthetic process], in Synovial Membrane, Fibroblasts, Cells, Cultured (PMID 28495310)
- Acetylcysteine inhibits the reaction [Plant Preparations results in increased positive regulation of reactive oxygen species biosynthetic process], in Hep G2 Cells (PMID 25289774)
- Acetylcysteine inhibits the reaction [[platycodin D results in increased positive regulation of reactive oxygen species biosynthetic process] which results in increased abundance of Reactive Oxygen Species], in Cell Line, Tumor (PMID 18804340)
- Acetylcysteine inhibits the reaction [[[platycodin D results in increased positive regulation of reactive oxygen species biosynthetic process] which results in increased abundance of Reactive Oxygen Species] which affects regulation of mitochondrial membrane potential], in Cell Line, Tumor, Mitochondria (PMID 18804340)
- Acetylcysteine inhibits the reaction [Polystyrenes analog results in increased positive regulation of reactive oxygen species biosynthetic process], in Hep G2 Cells (PMID 37084995)
- Acetylcysteine inhibits the reaction [Potassium Dichromate results in increased positive regulation of reactive oxygen species biosynthetic process], in HaCaT Cells (PMID 37146930)
- Acetylcysteine inhibits the reaction [potassium perchlorate results in increased positive regulation of reactive oxygen species biosynthetic process], in Trophoblasts, Cell Line, Tumor (PMID 29673971)
- Acetylcysteine inhibits the reaction [Proanthocyanidins results in increased positive regulation of reactive oxygen species biosynthetic process], in Hep G2 Cells (PMID 25289774)
- Acetylcysteine inhibits the reaction [Quercetin results in increased positive regulation of reactive oxygen species biosynthetic process], in MCF-7 Cells (PMID 20083342)
- Acetylcysteine inhibits the reaction [quinocetone results in increased positive regulation of reactive oxygen species biosynthetic process], in Hep G2 Cells (PMID 28343033)
- Acetylcysteine inhibits the reaction [raspberry ketone results in increased positive regulation of reactive oxygen species biosynthetic process], in Melanocytes, Cells, Cultured (PMID 26867644)
- Acetylcysteine inhibits the reaction [rhododendrol results in increased positive regulation of reactive oxygen species biosynthetic process], in Melanocytes, Cells, Cultured (PMID 26867644)
- Acetylcysteine inhibits the reaction [Ritonavir results in increased positive regulation of reactive oxygen species biosynthetic process], in Human Umbilical Vein Endothelial Cells (PMID 26968795)
- Acetylcysteine inhibits the reaction [selenobiotin analog results in increased positive regulation of reactive oxygen species biosynthetic process], in Ovary, Cell Line, Tumor (PMID 35921948)
- Acetylcysteine inhibits the reaction [Silicon Dioxide results in increased positive regulation of reactive oxygen species biosynthetic process], in Keratinocytes, Cell Line (PMID 29894800)
- Acetylcysteine inhibits the reaction [sodium arsenite affects positive regulation of reactive oxygen species biosynthetic process], in Hepatocytes, Cell Line (PMID 19536524)
- Acetylcysteine inhibits the reaction [sodium arsenite affects positive regulation of reactive oxygen species biosynthetic process], in Kidney Tubules, Proximal, Epithelial Cells, Cell Line (PMID 24961358)
- Acetylcysteine inhibits the reaction [sodium arsenite results in increased positive regulation of reactive oxygen species biosynthetic process], in Bronchi, Epithelial Cells, Cell Line, Transformed (PMID 27774770)
- Acetylcysteine inhibits the reaction [sodium arsenite results in increased positive regulation of reactive oxygen species biosynthetic process], in Kidney Tubules, Proximal, Epithelial Cells, Cell Line (PMID 26404762)
- Acetylcysteine inhibits the reaction [sodium arsenite results in increased positive regulation of reactive oxygen species biosynthetic process], in THP-1 Cells, Macrophages (PMID 31150806)
- Acetylcysteine inhibits the reaction [sodium arsenite results in increased positive regulation of reactive oxygen species biosynthetic process], in HaCaT Cells (PMID 39490166)
- Acetylcysteine inhibits the reaction [sulforaphane results in increased positive regulation of reactive oxygen species biosynthetic process], in Urinary Bladder, Cell Line, Tumor (PMID 29792947)
- Acetylcysteine inhibits the reaction [tetrabromobisphenol A results in increased positive regulation of reactive oxygen species biosynthetic process], in MCF-7 Cells (PMID 30766661)
- Acetylcysteine inhibits the reaction [tetrabromobisphenol A results in increased positive regulation of reactive oxygen species biosynthetic process], in Hepatocytes, Cell Line (PMID 30951941)
- Acetylcysteine inhibits the reaction [Tetradecanoylphorbol Acetate results in increased positive regulation of reactive oxygen species biosynthetic process], in Erythroblasts, Cell Line, Tumor (PMID 20523355)
- Acetylcysteine inhibits the reaction [thyme oil results in increased positive regulation of reactive oxygen species biosynthetic process], in MDA-MB-231 Cells (PMID 37775061)
- Acetylcysteine inhibits the reaction [titanium dioxide results in increased positive regulation of reactive oxygen species biosynthetic process], in Kidney Tubules, Proximal, Epithelial Cells, Cell Line (PMID 25406100)
- Acetylcysteine inhibits the reaction [TNF protein results in increased positive regulation of reactive oxygen species biosynthetic process], in Arteries, Muscle, Smooth, Vascular, Cells, Cultured (PMID 16632126)
- Acetylcysteine inhibits the reaction [Tretinoin results in increased positive regulation of reactive oxygen species biosynthetic process], in Hepatocytes, Cell Line, Tumor (PMID 30709899)
- Acetylcysteine inhibits the reaction [tris(1,3-dichloro-2-propyl)phosphate results in increased positive regulation of reactive oxygen species biosynthetic process], in Neural Stem Cells, Cell Line, Tumor (PMID 27816613)
- Acetylcysteine inhibits the reaction [Vitamin K 3 results in increased positive regulation of reactive oxygen species biosynthetic process], in HL-60 Cells (PMID 32109484)
- Acetylcysteine inhibits the reaction [Water Pollutants, Chemical results in increased positive regulation of reactive oxygen species biosynthetic process], in Trophoblasts, Cell Line, Tumor (PMID 29408318)
- Acetylcysteine promotes the reaction [[aristolochic acid I co-treated with aristolochic acid II] results in increased positive regulation of reactive oxygen species biosynthetic process], in Endothelial Cells, Hybrid Cells (PMID 32119997)
- Acetylcysteine promotes the reaction [[S-(1,2-dichlorovinyl)cysteine co-treated with Colforsin] results in increased positive regulation of reactive oxygen species biosynthetic process], in Trophoblasts, Cell Line (PMID 37544576)
- Acetylcysteine promotes the reaction [S-(1,2-dichlorovinyl)cysteine results in increased positive regulation of reactive oxygen species biosynthetic process], in Trophoblasts, Cell Line (PMID 37544576)
- Acetylcysteine inhibits the reaction [alpha-Tocopherol results in increased positive regulation of reactive oxygen species metabolic process], in Cell Line, Tumor (PMID 21869839)
- Acetylcysteine results in increased positive regulation of reactive oxygen species metabolic process, in Lens, Crystalline, Epithelium, Cell Line (PMID 29426000)
- Acetylcysteine results in increased positive regulation of reactive oxygen species metabolic process, in Hep G2 Cells (PMID 32119866)
- [Acetylcysteine results in increased positive regulation of reactive oxygen species metabolic process] inhibits the reaction [geraniol results in increased abundance of Reactive Oxygen Species], in Hep G2 Cells (PMID 32119866)
- [Acetylcysteine results in increased positive regulation of reactive oxygen species metabolic process] which results in decreased abundance of Reactive Oxygen Species, in Lens, Crystalline, Epithelium, Cell Line (PMID 29426000)
- Acetylcysteine inhibits the reaction [sodium arsenite affects positive regulation of release of cytochrome c from mitochondria], in Hepatocytes, Cell Line (PMID 19536524)
- Acetylcysteine inhibits the reaction [(1-pentyl-1H-indol-3-yl)(2,2,3,3-tetramethylcyclopropyl)methanone results in increased positive regulation of response to endoplasmic reticulum stress], in Decidua, Fibroblasts, Cells, Cultured (PMID 30502353)
- Acetylcysteine inhibits the reaction [(3R)-((2,3-dihydro-5-methyl-3-((4-morpholinyl)methyl)pyrrolo-(1,2,3-de)-1,4-benzoxazin-6-yl)(1-naphthalenyl))methanone results in increased positive regulation of response to endoplasmic reticulum stress], in Decidua, Fibroblasts, Cells, Cultured (PMID 30502353)
- Acetylcysteine inhibits the reaction [(4-methyl-1-naphthyl)-(1-pentylindol-3-yl)methanone results in increased positive regulation of response to endoplasmic reticulum stress], in Decidua, Fibroblasts, Cells, Cultured (PMID 30502353)
- Acetylcysteine inhibits the reaction [platycodin D results in increased positive regulation of response to endoplasmic reticulum stress], in Breast, Cell Line, Tumor (PMID 22784044)
- Acetylcysteine inhibits the reaction [4-(N-methyl-N-nitrosamino)-1-(3-pyridyl)-1-butanone results in increased positive regulation of stem cell proliferation], in Lung, Cell Line, Tumor (PMID 28321046)
- Acetylcysteine inhibits the reaction [[Arsenic Trioxide co-treated with Ascorbic Acid co-treated with Disulfiram] results in increased positive regulation of superoxide anion generation], in Pancreas, Cell Line, Tumor (PMID 24126434)
- Acetylcysteine inhibits the reaction [[Rosiglitazone co-treated with Docetaxel] results in increased positive regulation of superoxide anion generation], in Breast, Cell Line, Tumor (PMID 23964924)
- Acetylcysteine inhibits the reaction [[Rosiglitazone co-treated with Doxorubicin] results in increased positive regulation of superoxide anion generation], in Breast, Cell Line, Tumor (PMID 23964924)
- Acetylcysteine inhibits the reaction [[Vehicle Emissions results in increased abundance of Particulate Matter] which results in increased positive regulation of superoxide anion generation], in Human Umbilical Vein Endothelial Cells, Cells, Cultured, Mitochondria (PMID 28013216)
- Acetylcysteine inhibits the reaction [[aristolochic acid I co-treated with aristolochic acid II] results in increased positive regulation of superoxide dismutase activity], in Endothelial Cells, Hybrid Cells (PMID 32119997)
- Acetylcysteine inhibits the reaction [gingerenone A results in increased positive regulation of superoxide dismutase activity], in Breast, MCF-7 Cells, Mitochondria (PMID 35326237)
- Acetylcysteine inhibits the reaction [mancozeb results in decreased positive regulation of superoxide dismutase activity], in Lymphocytes, Cells, Cultured (PMID 27235710)
- Acetylcysteine inhibits the reaction [sodium arsenite results in decreased positive regulation of superoxide dismutase activity], in Bronchi, Epithelial Cells, Cell Line, Transformed (PMID 27774770)
- Acetylcysteine results in decreased positive regulation of superoxide dismutase activity, in Serum (PMID 24577230)
- Acetylcysteine results in decreased positive regulation of superoxide dismutase activity, in Erythrocytes (PMID 24577230)
- Acetylcysteine inhibits the reaction [Reactive Oxygen Species results in decreased positive regulation of T cell receptor signaling pathway], in T-Lymphocytes, Cells, Cultured (PMID 11916964)
- Acetylcysteine inhibits the reaction [sodium arsenite results in increased positive regulation of transcription from RNA polymerase II promoter in response to arsenic-containing substance], in HEK293 Cells (PMID 27278863)
- Acetylcysteine inhibits the reaction [sodium arsenite affects positive regulation of tumor necrosis factor production], in Kidney Tubules, Proximal, Epithelial Cells, Cell Line (PMID 24961358)
- [Acetylcysteine co-treated with Ascorbic Acid] promotes the reaction [[Vehicle Emissions results in increased abundance of Particulate Matter] which results in increased positive regulation of vasoconstriction], in Brachial Artery (PMID 26599707)
- Acetylcysteine inhibits the reaction [shogaol results in increased proteasomal protein catabolic process], in Kidney, Cell Line, Tumor (PMID 25619640)
- Acetylcysteine inhibits the reaction [quinocetone results in increased protein complex oligomerization], in Hep G2 Cells (PMID 29229420)
- Acetylcysteine inhibits the reaction [[quinocetone results in increased protein complex oligomerization] promotes the reaction [VDAC2 protein binds to VDAC2 protein]], in Hep G2 Cells (PMID 29229420)
- Acetylcysteine inhibits the reaction [Hydrogen Peroxide promotes the reaction [[VDAC1 protein binds to VDAC1 protein] which results in increased protein homooligomerization]], in Hep G2 Cells (PMID 28343033)
- Acetylcysteine inhibits the reaction [quinocetone promotes the reaction [[VDAC1 protein binds to VDAC1 protein] which results in increased protein homooligomerization]], in Hep G2 Cells (PMID 28343033)
- Acetylcysteine inhibits the reaction [[4-hydroxy-2-nonenal affects protein import into nucleus] which results in increased import of TFEB protein], in HeLa Cells (PMID 35550146)
- Acetylcysteine inhibits the reaction [[Arsenic Trioxide results in increased protein import into nucleus] which results in increased import of BCL2 protein], in Lung, Epithelial Cells, Cell Line, Transformed (PMID 34303041)
- Acetylcysteine inhibits the reaction [[[Vehicle Emissions results in increased abundance of Particulate Matter] which results in increased protein import into nucleus] which affects the localization of AHR protein], in Keratinocytes, Cell Line, Cell Nucleus (PMID 31551408)
- Acetylcysteine inhibits the reaction [chloroquine diphosphate promotes the reaction [Immunologic Factors results in increased protein lipidation]], in Urinary Bladder, Cell Line, Tumor (PMID 27823620)
- Acetylcysteine inhibits the reaction [chloroquine diphosphate results in increased protein lipidation], in Urinary Bladder, Cell Line, Tumor (PMID 27823620)
- Acetylcysteine inhibits the reaction [Immunologic Factors results in increased protein lipidation], in Urinary Bladder, Cell Line, Tumor (PMID 27823620)
- Acetylcysteine inhibits the reaction [tri-o-cresyl phosphate results in increased protein lipidation], in Neurons, Cell Line, Tumor (PMID 33617914)
- Acetylcysteine results in decreased protein lipidation, in Urinary Bladder, Cell Line, Tumor (PMID 27823620)
- Acetylcysteine inhibits the reaction [Biological Products results in increased protein lipidation involved in autophagosome assembly], in Mammary Glands, Human, Cell Line, Tumor (PMID 28219700)
- Acetylcysteine inhibits the reaction [brazilin results in increased protein lipidation involved in autophagosome assembly], in Tongue, Epithelial Cells, Cell Line, Tumor (PMID 28063998)
- Acetylcysteine inhibits the reaction [Cadmium Chloride results in increased protein lipidation involved in autophagosome assembly], in Caco-2 Cells (PMID 34580807)
- Acetylcysteine inhibits the reaction [Doxorubicin results in increased protein lipidation involved in autophagosome assembly], in Intestine, Large, Cell Line, Tumor (PMID 31563593)
- Acetylcysteine inhibits the reaction [osimertinib results in increased protein lipidation involved in autophagosome assembly], in Lung, Cell Line, Tumor (PMID 28237877)
- Acetylcysteine inhibits the reaction [acetamiprid results in increased protein oxidation], in Trophoblasts, Cell Line, Transformed (PMID 31935421)
- Acetylcysteine inhibits the reaction [Docosahexaenoic Acids results in increased protein oxidation], in Lung, Epithelial Cells, Cell Line, Tumor (PMID 26381084)
- Acetylcysteine inhibits the reaction [Eicosapentaenoic Acid results in increased protein oxidation], in Lung, Epithelial Cells, Cell Line, Tumor (PMID 26381084)
- Acetylcysteine inhibits the reaction [[Iron co-treated with Ascorbic Acid] results in increased protein oxidation], in Lung, Epithelial Cells, Cell Line, Tumor (PMID 26381084)
- Acetylcysteine inhibits the reaction [Sodium Fluoride results in increased protein oxidation], in Lung, Cell Line, Tumor (PMID 28012895)
- Acetylcysteine inhibits the reaction [plumbagin results in increased protein polyubiquitination], in Breast, Cell Line, Tumor (PMID 31276663)
- Acetylcysteine inhibits the reaction [Arsenic Trioxide results in decreased protein tyrosine phosphatase activity], in Prostate, Cell Line, Tumor (PMID 32337366)
- Acetylcysteine inhibits the reaction [Arsenic Trioxide results in decreased protein tyrosine phosphatase activity], in PC-3 Cells (PMID 32337366)
- Acetylcysteine inhibits the reaction [Pamidronate results in decreased protein tyrosine phosphatase activity], in Prostate, Cell Line, Tumor (PMID 32337366)
- Acetylcysteine inhibits the reaction [Pamidronate results in decreased protein tyrosine phosphatase activity], in PC-3 Cells (PMID 32337366)
- Acetylcysteine results in increased protein ubiquitination, in Lung, Cell Line, Tumor (PMID 21148404)
- Hydrogen Peroxide inhibits the reaction [Acetylcysteine results in increased protein ubiquitination], in Lung, Cell Line, Tumor (PMID 21148404)
- Acetylcysteine inhibits the reaction [[Cadmium Chloride co-treated with Lipopolysaccharides] results in increased pyroptosis], in Human Umbilical Vein Endothelial Cells (PMID 26809137)
- Acetylcysteine inhibits the reaction [[Cadmium Chloride results in increased abundance of Cadmium] which results in increased pyroptosis], in Neurons, Cell Line, Tumor (PMID 37300869)
- Acetylcysteine inhibits the reaction [piperlongumine analog results in increased pyroptosis], in A549 Cells (PMID 31518571)
- [Acetylcysteine co-treated with chrysophanic acid] results in increased reactive oxygen species biosynthetic process, in Breast, Cell Line, Tumor, Cytosol (PMID 30300626)
- [Acetylcysteine co-treated with chrysophanic acid] results in increased reactive oxygen species biosynthetic process, in MCF-7 Cells, Cytosol (PMID 30300626)
- Acetylcysteine inhibits the reaction [[2,3,5-(triglutathion-S-yl)hydroquinone results in increased reactive oxygen species biosynthetic process] which results in increased abundance of Reactive Oxygen Species], in Liver, Epithelial Cells, Cell Line, Intracellular Space (PMID 30976846)
- Acetylcysteine inhibits the reaction [2-(4-aminophenyl)-1,3,2-dithiarsinane analog results in increased reactive oxygen species biosynthetic process], in HL-60 Cells (PMID 29150332)
- Acetylcysteine inhibits the reaction [2-amino-1-methyl-6-phenylimidazo(4,5-b)pyridine promotes the reaction [Ethanol results in increased reactive oxygen species biosynthetic process]], in MCF-7 Cells (PMID 29362861)
- Acetylcysteine inhibits the reaction [2-hydroxy-3',5,5'-trimethoxychalcone results in increased reactive oxygen species biosynthetic process], in A549 Cells (PMID 30408460)
- Acetylcysteine inhibits the reaction [4-methoxy-2,2,6,6-tetramethylpiperidinyl-1-oxy results in increased reactive oxygen species biosynthetic process], in Hep G2 Cells (PMID 28993908)
- Acetylcysteine inhibits the reaction [4-(methylthio)-3-butenyl isothiocyanate results in increased reactive oxygen species biosynthetic process], in Esophagus, Epithelial Cells, Cell Line (PMID 29155359)
- Acetylcysteine inhibits the reaction [5-(3,4,5-trimethoxybenzoyl)-4-methyl-2-(p-tolyl)imidazole results in increased reactive oxygen species biosynthetic process], in HCT116 Cells (PMID 31682804)
